2dmmq7 (cpd11425) in ModelSEED biochemistry

formula C20H22O2, charge 0, mass 634.0

Synonyms: 2-Demethylmenaquinone; 2-demethyl menaquinone

KEGG C05818

Formed in:
- NAD + 1-4-Dihydroxy-2-naphthoate + all-trans-Heptaprenyl diphosphate <=> NADH + CO2 + PPi + H+ + 2dmmq7 (rxn05267)
- 1-4-Dihydroxy-2-naphthoate + Farnesylfarnesylgeraniol <=> CO2 + PPi + 2dmmq7 (rxn06943, EC 2.5.1.74)
- 1-4-Dihydroxy-2-naphthoate + trans-heptaprenyl diphosphate <=> CO2 + PPi + 2dmmq7 (rxn11247)
- 37 1-4-Dihydroxy-2-naphthoate + 14 Farnesylfarnesylgeraniol <=> 27 CO2 + 14 PPi + 121 H+ + 47 2dmmq7 (rxn31476)
Consumed in:
- NADPH + S-Adenosyl-L-methionine + 2dmmq7 <=> NADP + S-Adenosyl-homocysteine + 2 H+ + mql7 (rxn05266)
- S-Adenosyl-L-methionine + 2dmmq7 <=> S-Adenosyl-homocysteine + H+ + mql7 (rxn06831, EC 2.1.1.163)
- S-Adenosyl-L-methionine + 2dmmq7 <=> S-Adenosyl-homocysteine + Phytonadiol (rxn06832, EC 2.1.1.-)
- S-Adenosyl-L-methionine + H+ + 2dmmq7 <=> S-Adenosyl-homocysteine + Menaquinol (rxn11284)
- S-Adenosyl-L-methionine + 2dmmq7 <=> S-Adenosyl-homocysteine + H+ + Menaquinone 7 (rxn13661)
- S-Adenosyl-L-methionine + H+ + 2dmmq7 <=> S-Adenosyl-homocysteine + Menaquinone 8 (rxn48572, EC 2.1.1.163)